# bromodomain and PHD finger-containing protein 3
KEGG ortholog K11350
Symbol: BRPF3

Functional classification
KEGG Orthology (KO) > Brite Hierarchies > Protein families: genetic information processing > Chromosome and associated proteins
Chromosome and associated proteins > Eukaryotic type > Histone modification proteins > HAT complexes > MOZ/MORF complex

Genes in model organisms
Homo sapiens (human): BRPF3
Mus musculus (house mouse): Brpf3
Rattus norvegicus (rat): Brpf3
Danio rerio (zebrafish): brpf3b, brpf3a

References
Doyon Y et al. ING tumor suppressor proteins are critical regulators of chromatin acetylation required for genome expression and perpetuation. Mol Cell 21:51-64 (2006) doi:10.1016/j.molcel.2005.12.007
